Pathway figure: Classic Wnt/Beta-catenin pathway cascade diagram
Paper: Wnt/β-catenin signaling pathway: an attractive potential therapeutic target in osteosarcoma. Yi Ding, et al. Front Oncol. 2024;14(NA). PMC11867957, F1
Candidate Homo sapiens genes, from OCR of the figure and alias matching: LRP5, LRP6, APC, CTNNB1

Caption: Classic Wnt/β-catenin pathway cascade diagram. The figure on the left shows the deactivation of the Wnt pathway. In the absence of Wnt signaling, β-catenin in the cytoplasm is recognized, folded, and phosphorylated by a destructive complex composed of scaffold proteins Axin, APC, GSK3β, and CK1, and targeted for degradation by a β-TRCP-mediated proteomic mechanism. The figure on the right shows activation of the Wnt pathway. The signal induces double phosphorylation of LRP6 by CK1 and GSK3-β via the Fizzled receptor and LRP5/6 co-receptor complex, which allows the axon-containing protein complex to transfer from the cytoplasm to the plasma membrane. Dsh is also recruited to the cell membrane and binds to Fizzied, and Axin binds to phosphorylated LRP5/6. The complex forms on the Fizzled/LRP5/6 membrane and induces stabilization of β-catenin by separating and/or degrading axons. β-catenin, which accumulates in the cytoplasm, translocates into the nucleus and, together with the transcription factor TCF, drives the expression of downstream target genes
